Organism: Pseudomonas aeruginosa PAO1
Source: PAMDB

Proteins:
cystathionine beta-synthase methylcysteine synthase; beta-thionase; serine sulfhydrase (PA0399)

Metabolites:
Hydrogen ion; Water; acetate; L-Serine; L-Cysteine; 2-aminoprop-2-enoate; L-Homocysteine; (2Z)-2-aminobut-2-enoate; O-acetyl-L-homoserine; L-Cystathionine

Pathway: L-homocysteine and L-cysteine interconversion (PWY-801)